Candidate Homo sapiens genes, from OCR of the figure and alias matching: ATR, ATM, CHEK2, CHEK1, MDM2, CDC25A, RB1
Candidate Mus musculus genes, from OCR of the figure and alias matching: sb, Atr, Atm, Chek2, Chek1, Mdm2, Cdc25a, Rb1

Caption: Regulatory network of cell-fate decision upon DNA damage involving (A) the G1/S checkpoint arrest network and (B) the senescence regulatory pathway. Rectangular nodes indicate Boolean components, whereas ellipses represent multi-valued components; green arrows represent activations and red bar arrows inhibitions. Input nodes (dark grey ellipses) SSB and DSB stand for single and double DNA-strand breaks respectively. Output nodes (white rectangles) correspond to the four different outcomes (cell fates). Internal nodes embody the main regulators of the fate decision.
Paper: Modelling the onset of senescence at the G1/S cell cycle checkpoint. José CM Mombach, et al. BMC Genomics. 2014;15(Suppl 7):S7-S7. PMC4243082, F1
Pathway figure: Regulatory network of cell-fate decision upon DNA damage involving (A) the G1/S checkpoint arrest network and (B) the senescence regulatory pathway
